SynGO synapse annotation of Lgi1
GO-CAM causal activity model. Organism: Mus musculus.
Rationale: Fig. 2c, The Thy1 promoter-driven LGI1-FH protein was functionally secreted and bound to neurons that express ADAM22. LGI1 is a secreted proteins that binds to the postsynaptic protein ADAM22 Literal "the LGI1 point mutation (E383A) observed in patients with ADPEAF prevented its neuronal secretion and binding to ADAM22 in hippocampal neurons, whereas secreted wild-type LGI1 bound to ADAM22 at dendritic spines (Fig. 2C)." Fig. 5e,f, Immunofluorescence labeling of LGI1 shows that LGI1 with PSD-95 at the molecular layer of the hippocampal regions. Immuno-EM of hippocampal dentate gyrus shows that LGI1 localizes at the synaptic site. Literal "On immunofluorescent microscopic examination, LGI1 was detected as tiny puncta at the molecular layers of the hippocampal regions (Fig. 5E). LGI1 was often apposed or colocalized with PSD-95. Furthermore, immunoelectron microscopic analysis showed that gold particles for LGI1 were often detected at or around the synaptic cleft in the hippocampal dentate gyrus region (Fig. 5F, arrowheads)" Fig. S3a, LGI1, is enriched at both both in Triton X-100-soluble presynaptic and insoluble PSD fractions Literal "We next asked whether LGI1 controls subcellular distributions of ADAM22, ADAM23, and Kv1. LGI1, ADAM22, and ADAM23 similarly distributed both presynaptically and postsynaptically (Fig. S3A).". Experimental description: Biochemical, immunofluorescent and immuno-EM experiments were done on mouse. Literal from Supplementary M&M "Subcellular Fractionation. Brains from littermate mice (P16) were homogenized in buffer C." "Immunohistochemistry. Littermate mice (P17-19) were anesthetized by pentobarbital" "Postembedding Immunoelectron Microscopy. Mice were anesthetized and perfused"
Gene products: Lgi1

Annotated activities:
1. activity of Lgi1 [PMID 20133599]
   occurs in: synaptic cleft (part of glutamatergic synapse (part of hippocampal formation)) [PMID 20133599]